# Aniracetam
KEGG compound C13355

Properties
- Formula: C12H13NO3
- Exact mass: 219.0895
- Mol weight: 219.24

Comment
- Same as: D01883

Cross-references
- CAS: 72432-10-1
- PubChem: 586099
- ChEBI: 47943
- PDB-CCD: 4MP[PDBj]
- J-GLOBAL: J18.602C
